Compound: Ximenic acid
KEGG compound C17278
Also called: (17Z)-Hexacosenoic acid; 17Z-Hexacosenoic acid; (17Z)-Hexacos-17-enoic acid; (Z)-Hexacos-17-enoic acid

Properties
  Formula: C26H50O2
  Exact mass: 394.3811
  Mol weight: 394.67

Classification
  Lipids > FA  Fatty acyls > FA01 Fatty Acids and Conjugates > FA0103 Unsaturated fatty acids > Monounsaturated fatty acids

Cross-references
  PubChem: 376218949
  LIPIDMAPS: LMFA01030095
